Organism: Bacillus cereus (strain ZK / E33L)

Member: Formate--tetrahydrofolate ligase, gene fhs (BCE33L1914), UniProt Q63C61, EC 6.3.4.3
  (6S)-5,6,7,8-tetrahydrofolate + formate + ATP = (6R)-10-formyltetrahydrofolate + ADP + phosphate [RHEA:20221]
  Evidence for the pathway: by sequence model
Member: Bifunctional protein FolD, gene folD (BCE33L3934), UniProt Q635A3, EC 1.5.1.5, 3.5.4.9
  (6R)-5,10-methylene-5,6,7,8-tetrahydrofolate + NADP(+) = (6R)-5,10-methenyltetrahydrofolate + NADPH [RHEA:22812]
  (6R)-5,10-methenyltetrahydrofolate + H2O = (6R)-10-formyltetrahydrofolate + H(+) [RHEA:23700]
  Function: Catalyzes the oxidation of 5,10-methylenetetrahydrofolate to 5,10-methenyltetrahydrofolate and then the hydrolysis of 5,10-methenyltetrahydrofolate to 10-formyltetrahydrofolate.
  Evidence for the pathway: by sequence model
Member: Serine hydroxymethyltransferase, gene glyA (BCE33L5015), UniProt Q630T3, EC 2.1.2.1
  (6R)-5,10-methylene-5,6,7,8-tetrahydrofolate + glycine + H2O = (6S)-5,6,7,8-tetrahydrofolate + L-serine [RHEA:15481]
  Cofactors: pyridoxal 5'-phosphate
  Location: Cytoplasm
  Evidence for the pathway: by sequence model

Pathway: tetrahydrofolate interconversion (one-carbon metabolism) in Bacillus cereus (strain ZK / E33L).
